Organism: Arabidopsis thaliana
Source: PlantGSEA

Genes (52):
- GSTF7 (glutathione S-transferase 7)
- GSTU1 (glutathione S-transferase TAU 1)
- GPX2 (glutathione peroxidase 2)
- SPDS1 (spermidine synthase)
- APX5 (ascorbate peroxidase 5)
- G6PD6 (glucose-6-phosphate dehydrogenase 6)
- GSTF11 (glutathione S-transferase F11)
- OXP1 (oxoprolinase 1)
- AT5G41670 (6-phosphogluconate dehydrogenase family protein)
- APX3 (ascorbate peroxidase 3)
- AT4G30910 (Cytosol aminopeptidase family protein)
- LAP1 (Cytosol aminopeptidase family protein)
- G6PD2 (glucose-6-phosphate dehydrogenase 2)
- GGT1 (glutamate:glyoxylate aminotransferase)
- AT3G02360 (6-phosphogluconate dehydrogenase family protein)
- GPX8 (glutathione peroxidase 8)
- GSTU27 (glutathione S-transferase tau 27)
- GPX1 (glutathione peroxidase 1)
- G6PD1 (glucose-6-phosphate dehydrogenase 1)
- AT5G14590 (Isocitrate/isopropylmalate dehydrogenase family protein)
- GSTF8 (glutathione S-transferase phi 8)
- GPX6 (glutathione peroxidase 6)
- TSO2 (Ferritin/ribonucleotide reductase-like family protein)
- GPX4 (glutathione peroxidase 4)
- GPX7 (glutathione peroxidase 7)
- AT1G65820 (microsomal glutathione s-transferase)
- TAPX (thylakoidal ascorbate peroxidase)
- GSTF9 (glutathione S-transferase PHI 9)
- TL29 (ascorbate peroxidase 4)
- APX6 (ascorbate peroxidase 6)
- GR (glutathione reductase)
- G6PD4 (glucose-6-phosphate dehydrogenase 4)
- GSTU6 (glutathione S-transferase tau 6)
- AT1G64190 (6-phosphogluconate dehydrogenase family protein)
- GSTF5 (glutathione S-transferase (class phi) 5)
- RNR1 (ribonucleotide reductase 1)
- GSTU4 (glutathione S-transferase tau 4)
- GSTF3 (glutathione S-transferase F3)
- GSH2 (glutathione synthetase 2)
- cICDH (cytosolic NADP+-dependent isocitrate dehydrogenase)
- APX2 (ascorbate peroxidase 2)
- G6PD5 (glucose-6-phosphate dehydrogenase 5)
- GSTU2 (glutathione S-transferase tau 2)
- APX1 (ascorbate peroxidase 1)
- G6PD3 (glucose-6-phosphate dehydrogenase 3)
- SPDS3 (spermidine synthase 3)
- ICDH (isocitrate dehydrogenase)
- SAPX (stromal ascorbate peroxidase)
- GPX5 (glutathione peroxidase 5)
- SPDS2 (spermidine synthase 2)
- LAP2 (Cytosol aminopeptidase family protein)
- GSTF4 (glutathione S-transferase F4)

Glutathione metabolism

Set: KEGG_GLUTATHIONE_METABOLISM
NA
Authors: Liming Lai and Xijin Ge
Collection: KEGG
